# microRNA 326
KEGG ortholog K17372
Symbol: MIR326

[Pathways]
MicroRNAs in cancer (map05206)

[Functional classification]
KEGG Orthology (KO) > Brite Hierarchies > RNA family > Non-coding RNAs
Non-coding RNAs > Small non-coding RNA > Micro RNA

[Genes in model organisms]
Homo sapiens (human): MIR326

[References]
Du C et al. MicroRNA miR-326 regulates TH-17 differentiation and is associated with the pathogenesis of multiple sclerosis. Nat Immunol 10:1252-9 (2009) PMID:19838199
